Pathway figure: TGR5 regulates different cell signaling pathways
Paper: TGR5, Not Only a Metabolic Regulator. Cong Guo, et al. Front Physiol. 2016;7:646. PMC5183627, Figure 1
Automatic matches of the figure's words to Homo sapiens gene names (unchecked): GSK3B, TRPA1, RHOA, RHO, STAT3, ITCH

Caption: TGR5 regulates different cell signaling pathways. TGR5 activates AKT (Kida et al., ; Perino et al., ), TRPA1 (Lieu et al., ), and Epac (Kumar et al., ) pathways. And it inhibits NF-κB (Pols et al., ; Wang et al., ; Yoneno et al., ), STAT3 (Guo et al., ), and RhoA/Rho kinase (Rajagopal et al., ) pathways. TGR5 has opposite functions in ERK1/2 pathway. In ciliated cholangiocytes, ERK1/2 is activated by TGR5 (Masyuk et al., ). But in non-ciliated cholangiocytes, TGR5 activation inhibits ERK1/2 (Masyuk et al., ).
